Defa5 (MGI:MGI:99583)
GO-CAM causal activity model. Organism: Mus musculus.

Annotated activities:
- Defa5 acts causally upstream of or within defense response to bacterium [direct assay: PMID 7927786]